A lipid-related gene of Arabidopsis thaliana (LIPID MAPS Proteome Database).

EC Number: 3.1.4.11
Catalytic Activity: 1-phosphatidyl-1D-myo-inositol 4,5- bisphosphate + H(2)O = 1D-myo-inositol 1,4,5-trisphosphate + diacylglycerol.
Cofactor: Name=Ca(2+); Xref=ChEBI:CHEBI:29108;
Function: The production of the second messenger molecules diacylglycerol (DAG) and inositol 1,4,5-trisphosphate (IP3) is mediated by activated phosphatidylinositol-specific phospholipase C enzymes. {ECO:0000250}.
Similarity: Contains 1 C2 domain. {ECO:0000255 PROSITE- ProRule:PRU00041}.
Similarity: Contains 1 EF-hand-like domain. {ECO:0000305}.
Similarity: Contains 1 PI-PLC X-box domain. {ECO:0000255 PROSITE- ProRule:PRU00270}.
Similarity: Contains 1 PI-PLC Y-box domain. {ECO:0000255 PROSITE- ProRule:PRU00271}.
Subcellular Location: Cell membrane {ECO:0000250}; Peripheral membrane protein {ECO:0000250}.
Tissue Specificity: Expressed in leaves, roots, flowers and siliques. {ECO:0000269 Ref.3}.
KEGG pathways: Inositol phosphate metabolism
Reactome pathways: Signaling by FGFR1 fusion mutants
GO function: calcium ion binding (IEA); phosphatidylinositol phospholipase C activity (IEA); signal transducer activity (IEA)
GO process: intracellular signal transduction (IEA); lipid catabolic process (IEA)
GO component: plasma membrane (IDA)
Domains: C2 domain; EF-hand domain pair; PLC-like phosphodiesterase, TIM beta/alpha-barrel domain; Phosphoinositide phospholipase C family; Phospholipase C, phosphatidylinositol-specific , X domain; Phospholipase C, phosphatidylinositol-specific, Y domain; Phospholipase C, phosphoinositol-specific, EF-hand-like

Together, these records describe AT3G55940, phosphoinositide phospholipase C 7 (Arabidopsis thaliana).